Pathway figure: Summary of intracellular TLR4 signalling pathways in nucleated cells
Paper: Toll-Like Receptor 4 Signalling and Its Impact on Platelet Function, Thrombosis, and Haemostasis. Thomas M. Vallance, et al. Mediators Inflamm. 2017;2017:9605894. PMC5664350, F3
Possible Homo sapiens genes, matched automatically to the figure's text: CD14, TIRAP, MYD88, IRAK4, IRAK2, IRAK1, TRAF6, TRAF3, IRF3, TLR4

Caption: Summary of intracellular TLR4 signalling pathways in nucleated cells. LPS is transferred to CD14 (or albumin), via a process involving LBP and albumin, which transfers LPS to TLR4:MD-2 to complete the heterotetramerisation. There are two major signalling pathways, namely, the MyD88-dependent and -independent pathways, for TLR4 signalling. In the MyD88-dependent pathway, TIRAP (or Mal) enables MyD88 binding to TLR4 and formation of the Myddosome, which contains MyD88, IRAK4, and IRAK1/2. The kinases found at the base of the Myddosome activate TRAF6 and TAK1 followed by the activation of NEMO and its associated kinases. IKKβ stimulates the degradation of inhibitory IκB, which leads to nuclear translocation of NF-κB and transcription of proinflammatory genes. In addition, TAK1 activates JNK1/2, ERK1/2, and p38, which can then stimulate the transcription factor AP-1. In the MyD88-independent pathway, following CD14-dependent internalisation into the endosomes, TRAM and TRIF are recruited to TLR4 before activating TRAF3. Activation of TRAF3 activates TBK1 and IKKε, which phosphorylate and activate the transcription factor IRF3 that stimulates the transcription of anti-inflammatory cytokines.
